tianhuang
Mus musculus, Comparative Toxicogenomics Database, MeSH C553676

Interactions in context:
- tianhuang inhibits the reaction [Carbon Tetrachloride results in increased expression of ACTA2 mRNA] (PMID 38042390)
- tianhuang inhibits the reaction [[Methionine deficiency co-treated with Choline deficiency] results in increased expression of ACTA2 mRNA] (PMID 38042390)
- tianhuang inhibits the reaction [[Methionine deficiency co-treated with Choline deficiency] results in increased expression of ACTA2 protein] (PMID 38042390)
- tianhuang inhibits the reaction [[Streptozocin co-treated with Dietary Fats] results in decreased expression of ADIPOQ protein] (PMID 37337224)
- tianhuang inhibits the reaction [Carbon Tetrachloride results in increased expression of C5AR1 protein] (PMID 38042390)
- tianhuang inhibits the reaction [Carbon Tetrachloride results in increased expression of CCL2 mRNA] (PMID 38042390)
- tianhuang inhibits the reaction [Carbon Tetrachloride results in increased expression of CCL2 protein] (PMID 38042390)
- tianhuang inhibits the reaction [Carbon Tetrachloride results in increased expression of CCR2 mRNA] (PMID 38042390)
- tianhuang inhibits the reaction [Carbon Tetrachloride results in increased expression of COL1A1 mRNA] (PMID 38042390)
- tianhuang inhibits the reaction [[Methionine deficiency co-treated with Choline deficiency] results in increased expression of COL1A1 mRNA] (PMID 38042390)
- tianhuang inhibits the reaction [[Streptozocin co-treated with Dietary Fats] results in decreased expression of COX5B mRNA] (PMID 37337224)
- tianhuang inhibits the reaction [Carbon Tetrachloride results in increased expression of CXCL10 mRNA] (PMID 38042390)
- tianhuang inhibits the reaction [Carbon Tetrachloride results in increased expression of GPT mRNA] (PMID 38042390)
- tianhuang inhibits the reaction [Carbon Tetrachloride results in increased expression of IL1B mRNA] (PMID 38042390)
- tianhuang inhibits the reaction [[Methionine deficiency co-treated with Choline deficiency] results in increased expression of IL1B mRNA] (PMID 38042390)
- tianhuang inhibits the reaction [[Streptozocin co-treated with Dietary Fats] results in increased expression of INS1 protein] (PMID 37337224)
- Ruthenium Red inhibits the reaction [tianhuang inhibits the reaction [Dexamethasone results in decreased expression of MICU1 protein]] (PMID 37337224)
- tianhuang inhibits the reaction [Dexamethasone results in decreased expression of MICU1 protein] (PMID 37337224)
- tianhuang inhibits the reaction [[Streptozocin co-treated with Dietary Fats] results in decreased expression of MICU1 mRNA] (PMID 37337224)
- tianhuang inhibits the reaction [[Streptozocin co-treated with Dietary Fats] results in decreased expression of MICU1 protein] (PMID 37337224)
- tianhuang inhibits the reaction [[Streptozocin co-treated with Dietary Fats] results in decreased expression of NDUFS8 mRNA] (PMID 37337224)
- tianhuang inhibits the reaction [Carbon Tetrachloride results in increased expression of PDGFB mRNA] (PMID 38042390)
- tianhuang inhibits the reaction [[Methionine deficiency co-treated with Choline deficiency] results in increased expression of PDGFB mRNA] (PMID 38042390)
- tianhuang inhibits the reaction [[Streptozocin co-treated with Dietary Fats] results in decreased expression of PPARGC1A mRNA] (PMID 37337224)
- tianhuang inhibits the reaction [[Streptozocin co-treated with Dietary Fats] results in decreased expression of PPARGC1A protein] (PMID 37337224)
- dorsomorphin inhibits the reaction [tianhuang inhibits the reaction [Dexamethasone results in decreased expression of and results in decreased phosphorylation of PRKAA1 protein]] (PMID 37337224)
- Ruthenium Red inhibits the reaction [tianhuang inhibits the reaction [Dexamethasone results in decreased expression of and results in decreased phosphorylation of PRKAA1 protein]] (PMID 37337224)
- tianhuang inhibits the reaction [Dexamethasone results in decreased expression of and results in decreased phosphorylation of PRKAA1 protein] (PMID 37337224)
- tianhuang inhibits the reaction [[Streptozocin co-treated with Dietary Fats] results in decreased expression of and results in decreased phosphorylation of PRKAA1 protein] (PMID 37337224)
- tianhuang inhibits the reaction [[Streptozocin co-treated with Dietary Fats] results in decreased expression of PRKAA1 mRNA] (PMID 37337224)
- tianhuang inhibits the reaction [[Streptozocin co-treated with Dietary Fats] results in decreased expression of PRKAA2 mRNA] (PMID 37337224)
- tianhuang inhibits the reaction [Carbon Tetrachloride results in increased phosphorylation of RELA protein] (PMID 38042390)
- tianhuang inhibits the reaction [[Streptozocin co-treated with Dietary Fats] results in decreased expression of SDHB mRNA] (PMID 37337224)
- tianhuang inhibits the reaction [[Streptozocin co-treated with Dietary Fats] results in decreased expression of SIRT1 mRNA] (PMID 37337224)
- tianhuang inhibits the reaction [[Streptozocin co-treated with Dietary Fats] results in decreased expression of SIRT1 protein] (PMID 37337224)
- tianhuang inhibits the reaction [[Streptozocin co-treated with Dietary Fats] results in decreased expression of TFAM mRNA] (PMID 37337224)
- tianhuang inhibits the reaction [Carbon Tetrachloride results in increased expression of TGFB1 mRNA] (PMID 38042390)
- tianhuang inhibits the reaction [[Methionine deficiency co-treated with Choline deficiency] results in increased expression of TGFB1 mRNA] (PMID 38042390)
- tianhuang inhibits the reaction [Carbon Tetrachloride results in increased expression of TNF mRNA] (PMID 38042390)
- tianhuang inhibits the reaction [[Methionine deficiency co-treated with Choline deficiency] results in increased expression of TNF mRNA] (PMID 38042390)

Effects on cell and tissue processes:
- dorsomorphin inhibits the reaction [tianhuang inhibits the reaction [[Dexamethasone affects ATP metabolic process] which results in decreased abundance of Adenosine Triphosphate]], in 3T3-L1 Cells, Adipocytes (PMID 37337224)
- Ruthenium Red inhibits the reaction [tianhuang inhibits the reaction [[Dexamethasone affects ATP metabolic process] which results in decreased abundance of Adenosine Triphosphate]], in 3T3-L1 Cells, Adipocytes (PMID 37337224)
- tianhuang inhibits the reaction [[Dexamethasone affects ATP metabolic process] which results in decreased abundance of Adenosine Triphosphate], in 3T3-L1 Cells, Adipocytes (PMID 37337224)
- tianhuang inhibits the reaction [[[Streptozocin co-treated with Dietary Fats] affects ATP metabolic process] which results in decreased abundance of Adenosine Triphosphate], in Epididymis, Adipose Tissue, White, Adipocytes (PMID 37337224)
- dorsomorphin inhibits the reaction [tianhuang inhibits the reaction [[Dexamethasone affects cellular calcium ion homeostasis] which results in decreased abundance of Calcium]], in 3T3-L1 Cells, Adipocytes, Mitochondria (PMID 37337224)
- Ruthenium Red inhibits the reaction [tianhuang inhibits the reaction [[Dexamethasone affects cellular calcium ion homeostasis] which results in decreased abundance of Calcium]], in 3T3-L1 Cells, Adipocytes, Mitochondria (PMID 37337224)
- tianhuang inhibits the reaction [[Dexamethasone affects cellular calcium ion homeostasis] which results in decreased abundance of Calcium], in 3T3-L1 Cells, Adipocytes, Mitochondria (PMID 37337224)
- tianhuang inhibits the reaction [[[Streptozocin co-treated with Dietary Fats] affects cellular calcium ion homeostasis] which results in decreased abundance of Calcium], in Epididymis, Adipose Tissue, White, Adipocytes, Mitochondria (PMID 37337224)
- tianhuang inhibits the reaction [[[Streptozocin co-treated with Dietary Fats] affects cholesterol metabolic process] which results in decreased abundance of Cholesterol, HDL], in Serum (PMID 37337224)
- tianhuang inhibits the reaction [[[Streptozocin co-treated with Dietary Fats] affects cholesterol metabolic process] which results in increased abundance of Cholesterol], in Serum (PMID 37337224)
- tianhuang inhibits the reaction [Carbon Tetrachloride results in increased collagen fibril organization], in Liver (PMID 38042390)
- tianhuang inhibits the reaction [[Methionine deficiency co-treated with Choline deficiency] results in increased collagen fibril organization], in Liver (PMID 38042390)
- tianhuang inhibits the reaction [[[Streptozocin co-treated with Dietary Fats] affects fatty acid metabolic process] which results in increased abundance of Fatty Acids, Nonesterified], in Serum (PMID 37337224)
- dorsomorphin inhibits the reaction [tianhuang inhibits the reaction [[Dexamethasone affects glucose metabolic process] which results in increased abundance of Glucose]], in 3T3-L1 Cells, Adipocytes (PMID 37337224)
- Ruthenium Red inhibits the reaction [tianhuang inhibits the reaction [[Dexamethasone affects glucose metabolic process] which results in increased abundance of Glucose]], in 3T3-L1 Cells, Adipocytes (PMID 37337224)
- tianhuang inhibits the reaction [[Dexamethasone affects glucose metabolic process] which results in increased abundance of Glucose], in 3T3-L1 Cells, Adipocytes (PMID 37337224)
- tianhuang inhibits the reaction [[Carbon Tetrachloride results in increased inflammatory response] which results in increased macrophage migration], in Liver (PMID 38042390)
- tianhuang inhibits the reaction [[[Methionine deficiency co-treated with Choline deficiency] results in increased inflammatory response] which results in increased macrophage migration], in Liver (PMID 38042390)
- tianhuang inhibits the reaction [[Streptozocin co-treated with Dietary Fats] results in increased lipid droplet formation], in Adipose Tissue, Brown, Adipocytes (PMID 37337224)
- tianhuang inhibits the reaction [[Streptozocin co-treated with Dietary Fats] results in increased lipid droplet formation], in Epididymis, Adipose Tissue, White, Adipocytes (PMID 37337224)
- tianhuang inhibits the reaction [[Streptozocin co-treated with Dietary Fats] results in decreased mitochondrion organization], in Epididymis, Adipose Tissue, White, Adipocytes (PMID 37337224)
- dorsomorphin inhibits the reaction [tianhuang inhibits the reaction [Dexamethasone affects regulation of mitochondrial membrane potential]], in 3T3-L1 Cells, Adipocytes, Mitochondria (PMID 37337224)
- Ruthenium Red inhibits the reaction [tianhuang inhibits the reaction [Dexamethasone affects regulation of mitochondrial membrane potential]], in 3T3-L1 Cells, Adipocytes, Mitochondria (PMID 37337224)
- tianhuang inhibits the reaction [Dexamethasone affects regulation of mitochondrial membrane potential], in 3T3-L1 Cells, Adipocytes, Mitochondria (PMID 37337224)
- tianhuang inhibits the reaction [[Streptozocin co-treated with Dietary Fats] affects regulation of mitochondrial membrane potential], in Epididymis, Adipose Tissue, White, Adipocytes, Mitochondria (PMID 37337224)
- tianhuang inhibits the reaction [[[Methionine deficiency co-treated with Choline deficiency] affects triglyceride metabolic process] which results in increased abundance of Triglycerides], in Liver (PMID 38042390)
- tianhuang inhibits the reaction [[[Streptozocin co-treated with Dietary Fats] affects triglyceride metabolic process] which results in increased abundance of Triglycerides], in Serum (PMID 37337224)
- tianhuang inhibits the reaction [[Streptozocin co-treated with Dietary Fats] results in increased white fat cell proliferation], in Epididymis (PMID 37337224)
